HEXB (Homo sapiens): relations recorded in Recon X
Pathway Commons derived these pairs by rule from the database's reactions. Any PMIDs belong to those reactions, and may not test the pair.

HEXB catalyses a step that follows the step catalysed by CTSA [PMID 39554, 1755850, 1794986, 1953646, 2111707, 3143362 and 10 more]; GALNS [PMID 39554, 1755850, 1794986, 1953646, 2111707, 3143362 and 10 more]; GLB1 [PMID 39554, 1755850, 1794986, 1953646, 2111707, 3143362 and 10 more]; GUSB [PMID 3468507, 3924735, 3987656, 8993162, 10336991, 11707436 and 2 more]; NEU1 [PMID 39554, 1755850, 1794986, 1953646, 2111707, 3143362 and 10 more].
HEXB catalyses a step that precedes the step catalysed by CTSA [PMID 39554, 1755850, 1794986, 1953646, 2111707, 3143362 and 10 more]; GALNS [PMID 39554, 1755850, 1794986, 1953646, 2111707, 3143362 and 10 more]; GLB1 [PMID 39554, 1755850, 1794986, 1953646, 2111707, 3143362 and 10 more]; GUSB [PMID 2971395, 3468507, 3924735, 3987656, 7680524, 8111413 and 8 more]; MAN2B1 [PMID 8910458, 8993162, 10336991, 11707436, 12706724]; NEU1 [PMID 39554, 1755850, 1794986, 1953646, 2111707, 3143362 and 10 more]; STS [PMID 1606923, 2969800, 8993162, 10049998, 10336991, 11707436 and 2 more].
HEXB controls consumption of N,N'-diacetylchitobiose [PMID 758959, 2423070, 6219664, 10481922].
HEXB controls production of 3-(4-deoxy-beta-D-gluc-4-enosyluronic acid)-N-acetyl-D-glucosamine [PMID 10336991, 11707436, 12562784]; N-acetyl-D-galactosamine [PMID 527942, 1720305, 1915858, 2965147, 2970528, 2971395 and 15 more]; aldehydo-N-acetyl-D-glucosamine [PMID 758959, 2423070, 2971395, 6219664, 8993162, 10336991 and 4 more]; sulfate [PMID 8993162, 10336991, 11707436, 12706724].
HEXB is in a complex with HEXA [PMID 6458607, 11707436, 14681455, 16698036, 25645918].